C1a-C2a:N1y+*-*+O0:*-*
KEGG reaction class RC02299 (atom-type changes at the reaction centre, the different atoms and the matched atoms)

## Substrate-product pairs
- Formaldehyde / Morphine
- Formaldehyde / Codeine

## Reactions
- Codeine + [Reduced NADPH---hemoprotein reductase] + Oxygen <=> Norcodeine + Formaldehyde + [Oxidized NADPH---hemoprotein reductase] + H2O (R08264)
- Morphine + [Reduced NADPH---hemoprotein reductase] + Oxygen <=> Normorphine + Formaldehyde + [Oxidized NADPH---hemoprotein reductase] + H2O (R08265)

## Orthologs
- cytochrome P450 family 3 subfamily A4 [EC:1.14.13.32 1.14.14.55 1.14.14.56 1.14.14.57 1.14.14.73 1.14.14.-] (K17689)
